Relations of Homo sapiens SSTR2 in PhosphoSitePlus, through Pathway Commons

SSTR2 has its phosphorylation controlled by GRK3 [PMID 21330405, 21343287, 22538189, 23418396, 24565897, 24637622 and 1 more].